One subsystem of OptFlux repository model iLC915, a genome-scale metabolic model of Komagataella phaffii GS115: 5 reactions.

- H2O_H2O [vacuole] ⇌ H2O_H2O [Golgi apparatus]. H2O golgi transport, no gene assigned.
- Phosphatidylserine_C8H12NO10PR2 [cytoplasm] ⇌ Phosphatidylserine_C8H12NO10PR2 [Golgi apparatus]. Phosphatidylserine golgi transport, no gene assigned.
- Phosphatidylethanolamine_C7H12NO8PR2 [Golgi apparatus] ⇌ Phosphatidylethanolamine_C7H12NO8PR2 [cytoplasm]. Phosphatidylethanolamine golgi transport, no gene assigned.
- Orthophosphate_H3PO4 [cytoplasm] + H+_H [cytoplasm] ⇌ Orthophosphate_H3PO4 [Golgi apparatus] + H+_H [Golgi apparatus]. Orthophosphate golgi transport, no gene assigned.
- ADP_C10H15N5O10P2 [Golgi apparatus] + H+_H [Golgi apparatus] + ATP_C10H16N5O13P3 [cytoplasm] ⇌ ADP_C10H15N5O10P2 [cytoplasm] + ATP_C10H16N5O13P3 [Golgi apparatus] + H+_H [cytoplasm]. ADP-ATP golgi transport, no gene assigned.

Subsystem: Golgi transport